MNXR203434: reaction in the MetaNetX namespace

Reaction: (9Z)-octadecenoyl-CoA (MNXM1364155) + 18-methylnonadecan-1-ol (MNXM150267) = 1-O-18-methylnonadecyl (9Z)-octadecenoate (MNXM1411932) + CoA (MNXM727276)
Mass and charge balanced.
Compounds:
- (9Z)-octadecenoyl-CoA (MNXM1364155; chebi:57387), C39H64N7O17P3S, charge -4, SMILES CCCCCCCC/C=C\CCCCCCCC(=O)SCCNC(=O)CCNC(=O)[C@H](O)C(C)(C)COP(=O)([O-])OP(=O)([O-])OC[C@H]1O[C@@H](N2C=NC3=C2N=CN=C3N)[C@H](O)[C@@H]1OP(=O)([O-])[O-]
- 18-methylnonadecan-1-ol (MNXM150267; chebi:84914), C20H42O, charge 0, SMILES CC(C)CCCCCCCCCCCCCCCCCO
- 1-O-18-methylnonadecyl (9Z)-octadecenoate (MNXM1411932; chebi:232011), C38H74O2, charge 0, SMILES CCCCCCCC/C=C\CCCCCCCC(=O)OCCCCCCCCCCCCCCCCCC(C)C
- CoA (MNXM727276; chebi:57287), C21H32N7O16P3S, charge -4, SMILES CC(C)(COP(=O)([O-])OP(=O)([O-])OC[C@H]1O[C@@H](N2C=NC3=C2N=CN=C3N)[C@H](O)[C@@H]1OP(=O)([O-])[O-])[C@@H](O)C(=O)NCCC(=O)NCCS

The same reaction in each source database:
- Rhea 81807: 18-methylnonadecan-1-ol + (9Z)-octadecenoyl-CoA = 1-O-18-methylnonadecyl (9Z)-octadecenoate + CoA
